Reaction: D-gulopyranose + ATP = D-Gulose 6-phosphate + ADP
Not balanced or not checked.
Compounds:
- D-gulopyranose (MNXM1108196; chebi:4191), C6H12O6, charge 0, SMILES OC[C@H]1OC(O)[C@H](O)[C@H](O)[C@H]1O
- ATP (MNXM3; chebi:30616), C10H12N5O13P3, charge -4, SMILES NC1=NC=NC2=C1N=CN2[C@@H]1O[C@H](COP(=O)([O-])OP(=O)([O-])OP(=O)([O-])[O-])[C@@H](O)[C@H]1O
- D-Gulose 6-phosphate (MNXM167564; sabiorkM:23418)
- ADP (MNXM40333; chebi:456216), C10H12N5O10P2, charge -3, SMILES NC1=NC=NC2=C1N=CN2[C@@H]1O[C@H](COP(=O)([O-])OP(=O)([O-])[O-])[C@@H](O)[C@H]1O

The same reaction in each source database:
- SABIO-RK: ATP + D-Gulose = ADP + D-Gulose 6-phosphate

Names: hexokinase
EC numbers: 2.7.1.1 (hexokinase)
Source identifiers: SABIO-RK 9559
MetaNetX MNXR133798
